Organism: Marinomonas sp. (strain MWYL1)

Member: 3-hydroxydecanoyl-[acyl-carrier-protein] dehydratase, gene fabA (Mmwyl1_4241), UniProt A6W357, EC 4.2.1.59, 5.3.3.14
  a (3R)-hydroxyacyl-[ACP] = a (2E)-enoyl-[ACP] + H2O [RHEA:13097]
  (3R)-hydroxydecanoyl-[ACP] = (2E)-decenoyl-[ACP] + H2O [RHEA:41860]
  (2E)-decenoyl-[ACP] = (3Z)-decenoyl-[ACP] [RHEA:23568]
  Location: Cytoplasm
  Evidence for the pathway: by sequence model
Member: Enoyl-[acyl-carrier-protein] reductase [NADH], gene fabV (Mmwyl1_2865), UniProt A6VZ98, EC 1.3.1.9
  a 2,3-saturated acyl-[ACP] + NAD(+) = a (2E)-enoyl-[ACP] + NADH + H(+) [RHEA:10240]
  Evidence for the pathway: by sequence model

Pathway: fatty acid biosynthesis (lipid metabolism) in Marinomonas sp. (strain MWYL1).
